A KEGG ortholog group

## Functional classification
KEGG Orthology (KO) > Brite Hierarchies > Protein families: metabolism > Photosynthesis proteins
Photosynthesis proteins > Antenna proteins > Chlorophyll a/b binding light-harvesting protein (PCB) - Prochlorophyta [OT]

This ortholog is chlorophyll a/b binding light-harvesting protein PcbA.
KEGG ortholog K08918
Symbol: pcbA

## References
La Roche J et al. Independent evolution of the prochlorophyte and green plant chlorophyll a/b light-harvesting proteins. Proc Natl Acad Sci U S A 93:15244-8 (1996) PMID:8986795
Bibby TS et al. Low-light-adapted Prochlorococcus species possess specific antennae for each photosystem. Nature 424:1051-4 (2003) PMID:12944966
